Drug group: Vasopressin analog
KEGG drug group DG01952

## Class
* Cardiovascular agent

## Members
* Vasopressin
* D00101  Vasopressin (JP18/USP)  <JP/US>
* D09820  Vasopressin tannate (JAN)
* D02983  Argipressin tannate (USAN)
* Desmopressin
* D00291  Desmopressin (INN)
* D02235  Desmopressin acetate (USP); Desmopressin acetate hydrate (JAN)  <JP/US>
* D00366  Lypressin (USAN/INN)
* Terlipressin
* D06672  Terlipressin (USAN/INN)
* D08571  Terlipressin acetate (JAN)  <US>
* D07227  Ornipressin (INN)
* D04137  Felypressin (USAN/INN)

## Comment
* ATC code: H01BA
